Class: protein

Ligands:
ADP355 amide (agonist; human)
AdipoRon (agonist, non-selective; pKd 5.7; human; PMID 25122135)
ADP400 (antagonist; human; PMID 25368867)

Rank order of potency: globular adiponectin > adiponectin (Human)

Target: Adipo1 receptor
Family: Adiponectin receptors
Genes: human ADIPOR1; mouse Adipor1; rat Adipor1